MNXR104344: L-Serine hydro-lyase

Reaction: 2-aminoprop-2-enoate (MNXM734499) + H2O (WATER) = L-serine (MNXM737787)
Mass and charge balanced.
EC numbers: 4.3.1.17 (L-serine ammonia-lyase)

The same reaction in each source database:
- BiGG SERHL (L-Serine hydro-lyase): H2O H2O + 2-Aminoacrylate = L-Serine
- KEGG R00590 (L-serine hydro-lyase): L-Serine <=> Dehydroalanine + H2O
- MetaCyc RXN-15125: L-serine => 2-aminoprop-2-enoate + H2O
- Rhea 40663: L-serine = 2-aminoprop-2-enoate + H2O
- ModelSEED rxn00426 (L-Serine hydro-lyase; L-Serine hydro-lyase (deaminating); L-serine hydro-lyase; R00590): L-Serine = H2O + Dehydroalanine
- VMH SERHL: L-serine => Water + 2-aminoacrylic acid
